GALNTL6 (Homo sapiens): relations recorded in Comparative Toxicogenomics Database

GALNTL6 is affected by 2-palmitoylglycerol [PMID 37199045]; Arsenic [PMID 25304211]; Licochalcone B [PMID 33647349]; N(alpha)-methyl-L-tryptophan [PMID 31054353]; O-methyleugenol [PMID 32234424]; aflatoxin B1 [PMID 30157460]; aldehyde [PMID 25014914]; benzo[a]pyrene [PMID 27901495, 30157460]; benzo[e]pyrene [PMID 30157460]; butanal [PMID 26079696]; methapyrilene [PMID 30157460]; pentanal [PMID 26079696]; propanal [PMID 26079696]; sulforaphane [PMID 31838189]; valproic acid [PMID 29154799].